NDUFS7 (NADH dehydrogenase (ubiquinone) Fe-S protein 7, 20kDa (NADH-coenzyme Q reductase))
Signalling relations curated in SPIKE. Organism: Homo sapiens.

- Member of: HP subcomplex (complex)
- Interacts with: ARRB2 (IP) [PMID 16169070]; ENO2 (IP) [PMID 16169070]